Relations between molecules in a Homo sapiens pathway from INOH.
Pathway Commons derived these pairs by rule from the database's reactions. Any PMIDs belong to those reactions, and may not test the pair. Where INOH names a whole class, such as kinases, every member is listed, tested or not.

- Each of (6R)-5,10-methenyltetrahydrofolic acid, (6R)-5,10-methylenetetrahydrofolic acid is consumed under control of MTHFD2.
- (6R)-5,10-methenyltetrahydrofolic acid is used to produce (6R)-5,10-methylenetetrahydrofolic acid.
- (6R)-5,10-methylenetetrahydrofolic acid is used to produce (6R)-5,10-methenyltetrahydrofolic acid.
- MTHFD2 controls production of (6R)-5,10-methenyltetrahydrofolic acid, (6R)-5,10-methylenetetrahydrofolic acid.

Genes (1): MTHFD2
Small molecules (2): (6R)-5,10-methenyltetrahydrofolic acid; (6R)-5,10-methylenetetrahydrofolic acid

Pathway: NAD+ + 5,10-Methylene-tetrahydro-folic acid = NADH + 5,10-Methenyl-tetrahydro-folic acid ( Folate metabolism )